RHEA:68856: (2Z,6E)-farnesyl diphosphate = (E)-beta-farnesene + diphosphate

Left side:
- (2Z,6E)-farnesyl diphosphate [2-cis,6-trans-farnesyl diphosphate(3−)]: CHEBI:162247; formula C15H25O7P2, charge -3; SMILES CC(C)=CCC/C(C)=C/CC/C(C)=C\COP(=O)([O-])OP(=O)([O-])[O-]
Right side:
- (E)-beta-farnesene [trans-β-farnesene]: CHEBI:10418; formula C15H24, charge 0; SMILES C=CC(=C)CC/C=C(\C)CCC=C(C)C
- diphosphate [diphosphate(3−)]: CHEBI:33019; formula HO7P2, charge -3; SMILES O=P([O-])([O-])OP(=O)([O-])O
Reaction SMILES (left to right): CC(C)=CCC/C(C)=C/CC/C(C)=C\COP(=O)([O-])OP(=O)([O-])[O-]>>C=CC(=C)CC/C=C(\C)CCC=C(C)C.O=P([O-])([O-])OP(=O)([O-])O
Status: approved, chemically balanced.

Literature: PMID:26936952
